clavulanate biosynthesis (MetaCyc pathway; reactions matched in BKMS-react)

- (carboxyethyl)arginine beta-lactam-synthase (EC 6.3.3.4): ATP + L-N2-(2-carboxyethyl)arginine = AMP + diphosphate + deoxyamidinoproclavaminate
   note: beta-lactam synthase; natural substrates
   ids: KEGG R05467; MetaCyc 6.3.3.4-RXN; BRENDA BR47589
- clavaminate synthase (EC 1.14.11.21): deoxyamidinoproclavaminate + 2-oxoglutarate + O2 = amidinoproclavaminate + succinate + CO2
   note:    see R05468, R05469; natural substrates
   ids: KEGG R05466; MetaCyc 1.14.11.21-RXN; BRENDA BR47603
- clavaminate synthase (EC 1.14.11.21): proclavaminate + 2-oxoglutarate + O2 = dihydroclavaminate + succinate + CO2 + H2O
   note: see R05466, R05469; natural substrates
   ids: KEGG R05468; MetaCyc RXN-6266; BRENDA BR47604
- clavaminate synthase (EC 1.14.11.21): dihydroclavaminate + 2-oxoglutarate + O2 = clavaminate + succinate + CO2 + H2O
   note: see R05467, R05468; natural substrates
   ids: KEGG R05469; MetaCyc RXN-6267; BRENDA BR47605
- N2-(2-carboxyethyl)arginine synthase (EC 2.5.1.66): D-glyceraldehyde 3-phosphate + L-arginine = N2-(2-carboxyethyl)-L-arginine + phosphate
   note: natural substrates
   ids: KEGG R05465; MetaCyc 2.5.1.66-RXN; BRENDA BR48519
- no enzyme assigned: Clavulanate-9-aldehyde + NADPH + H+ <=> Clavulanic acid + NADP+
   note: car, clavulanate-9-aldehyde reductase   cad, clavulanic acid dehydrogenase; natural substrates
   ids: KEGG R05471; MetaCyc RXN-8893
-  (EC 6.3.1): ATP + glycine + clavaminate = N-glycylclavaminate + ADP + phosphate + H+
   note: natural substrates
   ids: MetaCyc RXN-22223
-  (EC 2.3.1): acetyl-CoA + N-glycylclavaminate = N-acetylglycylclavaminate + coenzyme A + H+
   note: natural substrates
   ids: MetaCyc RXN-22224
- proclavaminate amidinohydrolase (EC 3.5.3.22): amidinoproclavaminate + H2O = proclavaminate + urea
   note: pah gene; natural substrates
   ids: KEGG R05357; MetaCyc 3.5.3.22-RXN; BRENDA BR47584
- no enzyme assigned: N-acetylglycylclavaminate = clavaldehyde
   note: This reaction is unbalanced. It is a hypothetical reaction.|CITS: [14693539]|; natural substrates
   ids: MetaCyc RXN-8892
Gene names in square brackets are Swiss-Prot proteins with that EC number.